EC 2.1.1.188: 23S rRNA (guanine(748)-N(1))-methyltransferase

Other names: 23S rRNA m(1)G(748) methyltransferase; rRNA large subunit methyltransferase II; tylosin-resistance methyltransferase RlmA(II)
Class: Transferases (EC 2.-.-.-) > Transferring one-carbon groups (EC 2.1.-.-) > Methyltransferases (EC 2.1.1.-)
Reaction catalysed:
- guanosine(748) in 23S rRNA + S-adenosyl-L-methionine = N(1)-methylguanosine(748) in 23S rRNA + S-adenosyl-L-homocysteine + H(+)
Rhea reactions: guanosine(748) in 23S rRNA + S-adenosyl-L-methionine = N(1)-methylguanosine(748) in 23S rRNA + S-adenosyl-L-homocysteine + H(+) (RHEA:42904)
Comments:
- The enzyme specifically methylates guanine(748) at N(1) in 23S rRNA.
- The methyltransferase RlmA(II) confers resistance to the macrolide antibiotic tylosin in the drug-producing strain Streptomyces fradiae.
- Formerly EC 2.1.1.51.

Swiss-Prot proteins (1 in 1 organisms):
- Streptomyces fradiae (Streptomyces roseoflavus): rlmAII (Q9S1M6)
